RHEA:36227: 1-alkenyl-2-acylglycerol choline phosphotransferase

Enzyme classification: EC 2.7.8.22, 1-alkenyl-2-acylglycerol choline phosphotransferase
Equation: a 1-O-(1Z-alkenyl)-2-acyl-sn-glycerol + CDP-choline = a 1-O-(1Z-alkenyl)-2-acyl-sn-glycero-3-phosphocholine + CMP + H(+)
Left side:
- a 1-O-(1Z-alkenyl)-2-acyl-sn-glycerol [1-(Z)-alk-1-enyl-2-acyl-sn-glycerol]: CHEBI:77296; formula C6H8O4R2, charge 0; SMILES */C=C\OC[C@H](CO)OC(*)=O
- CDP-choline [CDP-choline(1−)]: CHEBI:58779; formula C14H25N4O11P2, charge -1; SMILES C[N+](C)(C)CCOP(=O)([O-])OP(=O)([O-])OC[C@H]1O[C@@H](n2ccc(N)nc2=O)[C@H](O)[C@@H]1O
Right side:
- a 1-O-(1Z-alkenyl)-2-acyl-sn-glycero-3-phosphocholine [1-(Z)-alk-1-enyl-2-acyl-sn-glycero-3-phosphocholine]: CHEBI:77286; formula C11H20NO7PR2, charge 0; SMILES */C=C\OC[C@H](COP(=O)([O-])OCC[N+](C)(C)C)OC(*)=O
- CMP [cytidine 5'-monophosphate(2−)]: CHEBI:60377; formula C9H12N3O8P, charge -2; SMILES Nc1ccn([C@@H]2O[C@H](COP(=O)([O-])[O-])[C@@H](O)[C@H]2O)c(=O)n1
- H(+) [hydron]: CHEBI:15378; formula H, charge 1; SMILES [H+]
Reaction SMILES (left to right): */C=C\OC[C@H](CO)OC(*)=O.C[N+](C)(C)CCOP(=O)([O-])OP(=O)([O-])OC[C@H]1O[C@@H](N2C=CC(N)=NC2=O)[C@H](O)[C@@H]1O>>*/C=C\OC[C@H](COP(=O)([O-])OCC[N+](C)(C)C)OC(*)=O.NC1=NC(=O)N([C@@H]2O[C@H](COP(=O)([O-])[O-])[C@@H](O)[C@H]2O)C=C1.[H+]
Status: approved, chemically balanced.
Gene Ontology function: GO:0047359 1-alkenyl-2-acylglycerol choline phosphotransferase activity
Cross-references: MetaCyc 2.7.8.22-RXN; KEGG R03110

Enzymes curated in Swiss-Prot (6 proteins, 6 organisms):
- Homo sapiens (Human): CEPT1, Choline/ethanolaminephosphotransferase 1 (Q9Y6K0; physiological direction left-to-right; experimental; PMID:10191259)
- Gallus gallus (Chicken): CEPT1, Choline/ethanolaminephosphotransferase 1 (Q5ZKD1; physiological direction left-to-right; by similarity)
- Mus musculus (Mouse): Cept1, Choline/ethanolaminephosphotransferase 1 (Q8BGS7; physiological direction left-to-right; by similarity)
- Rattus norvegicus (Rat): Cept1, Choline/ethanolaminephosphotransferase 1 (Q6AXM5; physiological direction left-to-right; by similarity)
- Xenopus laevis (African clawed frog): cept1, Choline/ethanolaminephosphotransferase 1 (Q7ZYQ3; physiological direction left-to-right; by similarity)
- Xenopus tropicalis (Western clawed frog) (Silurana tropicalis): cept1, Choline/ethanolaminephosphotransferase 1 (Q28H54; physiological direction left-to-right; by similarity)

Literature: PMID:3447597
